EC 7.6.2.1: P-type phospholipid transporter (BRENDA) (part 3 of 9)
Reaction: ATP + H2O + phospholipid [side 1] = ADP + phosphate + phospholipid [side 2]

Substrates and products:
- Cdc50 family proteins form complexes with Drs2 family proteins, overview; Saccharomyces cerevisiae [Furuta 2007]
- Dnf1p forms a complex with Lem3p acting as aminophospholipid translocase; Saccharomyces cerevisiae [Noji 2006]
- calcium-induced phospholipid scrambling is bidirectional, reversible and insensitive to phospholipid head group, PLSCR1 is neither sufficient nor necessary for the phosphatidylserine externalization; Mus musculus [Sahu 2007]
- calcium-induced phospholipid scrambling is bidirectional, reversible and insensitive to phospholipid head group, PLSCR1 is neither sufficient nor necessary for the phosphatidylserine externalization, a 1000fold increase in cytosolic Ca2+ level in response to cell activation, coagulation and apoptotic signal inactivates the ATP transporters and activates the PLSCR. This exposes PS on the cell surface, enabling the engulfment of the cell by the macrophages or binding of prothrombinase complex to activate blood coagulation cascade; Homo sapiens [Sahu 2007]
- calcium-induced phospholipid scrambling is bidirectional, reversible and insensitive to phospholipid head group, scramblase catalyzes the externalization of phosphatidylserine to the cell surface; Homo sapiens [Sahu 2007]
- calcium-induced phospholipid scrambling is bidirectional, reversible and insensitive to phospholipid head group, scramblase catalyzes the externalization of phosphatidylserine to the cell surface, although PLSCR1 is neither sufficient nor necessary for the phosphatidylserine externalization; Caenorhabditis elegans [Sahu 2007]
- calcium-induced phospholipid scrambling is bidirectional, reversible and insensitive to phospholipid head group, the scramblase catalyzes the externalization of phosphatidylserine to the cell surface; Mus musculus, Homo sapiens [Sahu 2007]
- complex formation of Drs2p with CDC50, overview; Saccharomyces cerevisiae, Saccharomyces cerevisiae CCY 2811 [Chen 2006]
- dithionite NBD-lipid assay for detection of flippase activity; Homo sapiens, Bos taurus [Coleman 2009]
- during the transport across the membrane, the phosphatidylserine head group passes near residue I364. I364 is critical to the release of the transported lipid into the cytosolic leaflet. Transmembrane segment M4 residue N359 is involved in recognition of the lipid substrate on the exoplasmic side. Residue I364 and adjacent hydrophobic residues function as a hydrophobic gate that separates the entry and exit sites of the lipid and directs sequential formation and annihilation of water-filled cavities, thereby enabling transport of the hydrophilic phospholipid head group in a groove outlined by the transmembrane segments M1, M2, M4, and M6, with the hydrocarbon chains following passively, still in the membrane lipid phase; Bos taurus [Vestergaard 2014]
- flippase recognizes multiple structural elements in its preferred lipid substrate. The lipid structural elements include a primary amine group, limited headgroup size and and sn-1,2-glycerol backbone. The presence of carboxyl group accelerates transport, but is not required for activity; Homo sapiens [Daleke 2000]
- no activity with phosphatidic acid; Saccharomyces cerevisiae [Roland 2016b]
- no substrates: phosphatidylcholine, sphingomyelin; Homo sapiens [Takatsu 2014]
- no transport activity with phosphatidylinositol; Bos taurus [Chalat 2017]
- no transport of (NBD-hexanoyl)-sphingosine-1-phosphocholine; Saccharomyces cerevisiae, Saccharomyces cerevisiae EHY227 [Alder-Baerens 2006]
- phosphatidylcholine, phosphatidylethanolamine, phophatidylserine, triglyceride, and cholesterol are no substrates of P-glycoprotein, ethyl acetate extracts from mouse brain homogenate exhibit weak substrate activity of P-glycoprotein; Homo sapiens [Masuda 2008]
- phosphatidylserine derivatives, with either a neutral 7-nitrobenz-2-oxa-1,3-diazol-4-yl or a coumarin fluorophore appended to the 2-acyl chain, are translocated by aminophospholipid flippase. A phosphatidylserine conjugate containing a charged and polar carboxyfluorescein is not translocated and remains in the cell plasma membrane; Cricetulus griseus [Smith 2012]
- recombinant ATP8B1 Physically Interacts with HA-CDC50A and HA-CDC50B, uptake of 7-nitro-2-1,3-benzoxadiazol-4-yllabeled phosphatidylcholine, phosphatidylethanolamine and sphingomyelin is not dependent on ATP8B1-CDC50 expression; Homo sapiens [Regev 2007]
- shape change of giant unilamellar vesicles can be used as a tool to study the occurrence and time scale of flippase-mediated transbilayer movement of unlabeled phospholipids, overview; Saccharomyces cerevisiae, Saccharomyces cerevisiae sec61 [Papadopulos 2007]
- substrate specificity, overview, no transport of dilauroylphosphatidylcholine, poor activity with dilauroylphosphatidylhydroxypropionate, dilauroylphosphatidylhomoserine, dilauroylphosphatidylserine-methyl ester, or sn-2,3-dilauroylphosphatidyl-D-serine; Homo sapiens [Smriti 2007]
- the enzyme SCRM-1 catalyzes the externalization of phosphatidylserine to the cell surface; Homo sapiens [Leung 2007]
- the enzyme SCRM-1 catalyzes the externalization of phosphatidylserine to the cell surface across the plasma membrane bilayer, overview; Caenorhabditis elegans [Zuellig 2007]
- the enzyme SCRM-1 catalyzes the externalization of phosphatidylserine to the cell surface from the inner leaflet of the plasma membrane; Homo sapiens [Tyurina 2007]
- the enzyme depends on ATP; Homo sapiens, Saccharomyces cerevisiae, Bos taurus, Leishmania infantum [Devaux 2006, Verhoeven 2006]
- the enzyme does not require energy supply by ATP hydrolysis; Homo sapiens [Wolfs 2005]
- the enzyme does not require energy supply for activity; Bacillus subtilis, Bacillus subtilis 1E51 [Hrafnsdottir 2000]
- the enzyme does not translocalize 7-nitrobenz-2-oxa-1,3-diazol-4-yl-phosphatidylcholine or coumaryl-phosphatidylcholine; Cricetulus griseus, Homo sapiens [Smith 2012]
- the enzyme interacts with the alpha and beta isozymes of DNA topoisomerase II binding to a specific binding site on the topo isozymes, DNA topoisomerase II isozyme alpha residues 1432-1441 are essential for binding to PLSCR1, the interaction can be inhibited by a synthetic peptide corresponding to DNA topoisomerase II isozyme alpha amino acids 1430-1441, overview; Homo sapiens [Wyles 2007]
- the enzyme is able to promote the translocalisation of aminophospholipids and glycerophosphocholine molecules such as NBD-phosphatidylcholine and edelfosine and non glycerol based alkylphosphocholine miltefosin; Leishmania donovani [Perez-Victoria 2003]
- the enzyme is independent of ATP; Homo sapiens [Verhoeven 2006]
- the enzyme is independent of ATP or energy supply; Homo sapiens, Rattus norvegicus [Devaux 2006]
- the enzyme translocates phosphatidylcholine, phosphatidylethanolamine, phosphatidylserine, and sphingomyelin; Mesocricetus auratus [Romsicki 2001]
- usage of 1-palmitoyl-2-[6-[(7-nitro-2-1,3-benzoxadiazol-4-yl)amino]caproyl]-sn-glycero-3-phosphatidylserine as transport substrate in assays of translocated from the outer to the inner membrane leaflet; Homo sapiens [Kim 2011]
- wild type Dnf1 cannot translocate NBD-SM or NBD-PA; Saccharomyces cerevisiae [Baldridge 2012]
- 1-lauroyl-2-(1'-pyrenebutyroyl)-sn-glycero-3-phosphocholine/in <=> 1-lauroyl-2-(1'-pyrenebutyroyl)-sn-glycero-3-phosphocholine/out (i.e. pyrene-10-PC, development of a transbilayer lipid flip-flop assay in PLS3 proteoliposomes, overview); Homo sapiens [Liu 2008a]
- 1D-myo-inositol 1-O-[1-[6'-([6-[(7-nitro-2-oxa-1,3-diazolobenz-4-yl)amino]-hexanoyl]amino)hexanoyl]-2-O-stearoyl-sn-glycer-3-yl]-phosphate/in -> 1D-myo-inositol 1-O-[1-[6'-([6-[(7-nitro-2-oxa-1,3-diazolobenz-4-yl)amino]-hexanoyl]amino)hexanoyl]-2-O-stearoyl-sn-glycer-3-yl]-phosphate/out (fluorescence-labeled substrate, proteoliposomes generated from flippase-enriched Triton X-100 extract of endoplasmic reticulum or native endoplasmic vesicles, overview); Rattus norvegicus [Vishwakarma 2005]
- 1D-myo-inositol 1-O-myristoyl-2-O-[6-[(7-nitro-2-oxa-1,3-diazolobenz-4-yl)amino-hexanoyl]-sn-glycer-3-yl]-phosphate/in -> 1D-myo-inositol 1-O-myristoyl-2-O-[6-[(7-nitro-2-oxa-1,3-diazolobenz-4-yl)amino-hexanoyl]-sn-glycer-3-yl]-phosphate/out (fluorescence-labeled substrate, proteoliposomes generated from flippase-enriched Triton X-100 extract of endoplasmic reticulum or native endoplasmic vesicles, overview); Rattus norvegicus [Vishwakarma 2005]
- 1D-myo-inositol 3-O-[1-[6'-([6-[(7-nitro-2-oxa-1,3-diazolobenz-4-yl)amino]-hexanoyl]amino)hexanoyl]-2-O-stearoyl-sn-glycer-1-yl]-phosphate/in -> 1D-myo-inositol 3-O-[1-[6'-([6-[(7-nitro-2-oxa-1,3-diazolobenz-4-yl)amino]-hexanoyl]amino)hexanoyl]-2-O-stearoyl-sn-glycer-1-yl]-phosphate/out (fluorescence-labeled substrate, proteoliposomes generated from flippase-enriched Triton X-100 extract of endoplasmic reticulum or native endoplasmic vesicles, overview); Rattus norvegicus [Vishwakarma 2005]
- 1D-myo-inositol 3-O-myristoyl-2-O-[6-[(7-nitro-2-oxa-1,3-diazolobenz-4-yl)amino-hexanoyl]-sn-glycer-1-yl]-phosphate/in -> 1D-myo-inositol 3-O-myristoyl-2-O-[6-[(7-nitro-2-oxa-1,3-diazolobenz-4-yl)amino-hexanoyl]-sn-glycer-1-yl]-phosphate/out (fluorescence-labeled substrate, proteoliposomes generated from flippase-enriched Triton X-100 extract of endoplasmic reticulum or native endoplasmic vesicles, overview); Rattus norvegicus [Vishwakarma 2005]
- 1L-myo-inositol 1-O-[1-[6'-([6-[(7-nitro-2-oxa-1,3-diazolobenz-4-yl)amino]-hexanoyl]amino)hexanoyl]-2-O-stearoyl-sn-glycer-3-yl]-phosphate/in -> 1L-myo-inositol 1-O-[1-[6'-([6-[(7-nitro-2-oxa-1,3-diazolobenz-4-yl)amino]-hexanoyl]amino)hexanoyl]-2-O-stearoyl-sn-glycer-3-yl]-phosphate/out (fluorescence-labeled substrate, proteoliposomes generated from flippase-enriched Triton X-100 extract of endoplasmic reticulum or native endoplasmic vesicles, overview); Rattus norvegicus [Vishwakarma 2005]
- 1L-myo-inositol 3-O-[1-[6'-([6-[(7-nitro-2-oxa-1,3-diazolobenz-4-yl)amino]-hexanoyl]amino)hexanoyl]-2-O-stearoyl-sn-glycer-1-yl]-phosphate/in -> 1L-myo-inositol 3-O-[1-[6'-([6-[(7-nitro-2-oxa-1,3-diazolobenz-4-yl)amino]-hexanoyl]amino)hexanoyl]-2-O-stearoyl-sn-glycer-1-yl]-phosphate/out (fluorescence-labeled substrate, proteoliposomes generated from flippase-enriched Triton X-100 extract of endoplasmic reticulum or native endoplasmic vesicles, overview); Rattus norvegicus [Vishwakarma 2005]
- acetyl phosphate + H2O -> acetate + phosphate (translocation of phosphatidylserine from the outer to the inner leaflet of resealed erythrocyte ghosts); Homo sapiens [Beleznay 1997]
- ATP + H2O + 1-oleoyl-2-[6-(7-nitrol-2-1,3-benzonadiol-4-yl)amino]-sn-glycerophosphocholine/out -> ADP + phosphate + 1-oleoyl-2-[6-(7-nitrol-2-1,3-benzonadiol-4-yl)amino]-sn-glycerophosphocholine/in; Spinacia oleracea [Sahu 2008]
- ATP + H2O + 1-oleoyl-2-[6-(7-nitrol-2-1,3-benzonadiol-4-yl)amino]-sn-glycerophosphoethanolamine/out -> ADP + phosphate + 1-oleoyl-2-[6-(7-nitrol-2-1,3-benzonadiol-4-yl)amino]-sn-glycerophosphoethanolamine/in; Spinacia oleracea [Sahu 2008]
- ATP + H2O + 1-oleoyl-2-[6-[(7-nitro-2-1,3-benzoxadiazol-4-yl)amino]hexanoyl]-sn-glycero-3-phosphoserine[side 1] -> ADP + phosphate + 1-oleoyl-2-[6-[(7-nitro-2-1,3-benzoxadiazol-4-yl)amino]hexanoyl]-sn-glycero-3-phosphoserine[side 2]; Bos taurus [Vestergaard 2015]
- ATP + H2O + 1-palmitoyl-2-(6-(7-nitro-2-1,3-benzoxadiazole)-aminocaproyl)-phosphatidylcholine/out -> ADP + phosphate + 1-palmitoyl-2-(6-(7-nitro-2-1,3-benzoxadiazole)-aminocaproyl)-phosphatidylcholine/in (internalization through the plasma membrane by the Dnf1p-Lem3p complex); Saccharomyces cerevisiae [Noji 2006]
- ATP + H2O + 1-palmitoyl-2-(6-(7-nitro-2-1,3-benzoxadiazole)-aminocaproyl)-phosphatidylethanolamine/out -> ADP + phosphate + 1-palmitoyl-2-(6-(7-nitro-2-1,3-benzoxadiazole)-aminocaproyl)-phosphatidylethanolamine/in (internalization through the plasma membrane by the Dnf1p-Lem3p complex); Saccharomyces cerevisiae [Noji 2006]
- ATP + H2O + 1-palmitoyl-2-[6-[(7-nitro-2-1,3-benzoxadiazol-4-yl)amino]hexanoyl]-sn-glycero-3-phospho-L-serine/in -> ADP + phosphate + 1-palmitoyl-2-[6-[(7-nitro-2-1,3-benzoxadiazol-4-yl)amino]hexanoyl]-sn-glycero-3-phospho-L-serine/out; Homo sapiens [Regev 2007]
- ATP + H2O + 7-nitrobenz-2-oxa-1,3-diazol-4-yl-phosphatidylserine/in -> ADP + phosphate + 7-nitrobenz-2-oxa-1,3-diazol-4-yl-phosphatidylserine/out; Cricetulus griseus, Homo sapiens [Smith 2012]
- ATP + H2O + asolectin/out -> ADP + phosphate + asolectin/in; Homo sapiens [Masuda 2008]
- ATP + H2O + carboxyfluoresceinyl-phosphatidylserine/in -> ADP + phosphate + carboxyfluoresceinyl-phosphatidylserine/out; Cricetulus griseus, Homo sapiens [Smith 2012]
- ATP + H2O + cholera toxin/in -> ADP + phosphate + cholera toxin/out (through ATP hydrolysis and an interaction with the cytoplasmic membrane protein EpsL, EpsE supports secretion of cholera toxin across the outer membrane); Vibrio cholerae serotype O1 [Camberg 2007]
- ATP + H2O + coumaryl-phosphatidylserine/in -> ADP + phosphate + coumaryl-phosphatidylserine/out; Cricetulus griseus, Homo sapiens [Smith 2012]
- ATP + H2O + galactocerebroside/out -> ADP + phosphate + galactocerebroside/in; Homo sapiens [Masuda 2008]
- ATP + H2O + H33342/out -> ADP + phosphate + H33342/in; Cricetulus griseus [Eckford 2008]
- ATP + H2O + lactocerebroside/out -> ADP + phosphate + lactocerebroside/in; Homo sapiens [Masuda 2008]
- ATP + H2O + Lipid A/in -> ADP + phosphate + Lipid A/out; Escherichia coli [Eckford 2010]
- ATP + H2O + lysophosphatidylcholine/out -> ADP + phosphate + lysophosphatidylcholine/in (lysophosphatidylcholine is a bona fide biological substrate transported by the yeast plasma membrane ATPases, Dnf1p and Dnf2p, in consort with a second protein Lem3p); Saccharomyces cerevisiae [Riekhof 2009]
- ATP + H2O + lysophosphatidylethanolamine/out -> ADP + phosphate + lysophosphatidylethanolamine/in (lysophosphatidylethanolamine is a bona fide biological substrate transported by the yeast plasma membrane ATPases, Dnf1p and Dnf2p, in consort with a second protein Lem3p); Saccharomyces cerevisiae [Riekhof 2009]
- ATP + H2O + miltefosine/in -> ADP + phosphate + miltefosine/out; Leishmania donovani [Perez-Victoria 2006]
- ATP + H2O + miltefosine[side 1] -> ADP + phosphate + miltefosine[side 2]; Leishmania sp. [Perandres-Lopez 2018]
- ATP + H2O + N-methyl-dilauroylphosphatidyl-DL-serine/out -> ADP + phosphate + N-methyl-dilauroylphosphatidyl-DL-serine/in (rapid change of cell morphology from echinocyte to stomatocyte); Homo sapiens [Smriti 2007]
- ATP + H2O + phosphatidylcholine/in -> ADP + phosphate + phosphatidylcholine/out; Saccharomyces cerevisiae, Homo sapiens [Baldridge 2012, Takatsu 2014, Naito 2015]
- ATP + H2O + phosphatidylcholine/in -> ADP + phosphate + phosphatidylcholine/out (palmitoyl-(NBD-hexanoyl)-PC , selective ATP-dependent transport/flip of phosphatidylethanolamine from the outer to the inner monolayer of the cell membrane and post-Golgi secretory vesicles to maintain lipid asymmetry); Saccharomyces cerevisiae [Alder-Baerens 2006]
- ATP + H2O + phosphatidylcholine/in -> ADP + phosphate + phosphatidylcholine/out (preferred substrate); Homo sapiens [Takatsu 2014]
- ATP + H2O + phosphatidylcholine/in -> ADP + phosphate + phosphatidylcholine/out (preferred substrate of Dnf1); Saccharomyces cerevisiae [Baldridge 2012]
- ATP + H2O + phosphatidylcholine/out -> ADP + phosphate + phosphatidylcholine/in; Cricetulus griseus [Eckford 2008]
- ATP + H2O + phosphatidylcholine[side 1] -> ADP + phosphate + phosphatidylcholine[side 2]; Leishmania sp., Saccharomyces cerevisiae, Arabidopsis thaliana, Saccharomyces cerevisiae YEF473 [Perandres-Lopez 2018, Roland 2016a, Botella 2016, Yamagami 2015, Roland 2016b]
- ATP + H2O + phosphatidylethanolamine/in -> ADP + phosphate + phosphatidylethanolamine/out; Escherichia coli, Homo sapiens, Saccharomyces cerevisiae, Arabidopsis thaliana, Caenorhabditis elegans, Cricetulus griseus, Bos taurus [Eckford 2010, Sebastian 2012, Kato 2013, Takatsu 2014, Vestergaard 2014]
- ATP + H2O + phosphatidylethanolamine/in -> ADP + phosphate + phosphatidylethanolamine/out (palmitoyl-(NBD-hexanoyl)-PE , selective ATP-dependent transport/flip of phosphatidylethanolamine from the outer to the inner monolayer of the cell membrane and post-Golgi secretory vesicles to maintain lipid asymmetry); Saccharomyces cerevisiae, Saccharomyces cerevisiae EHY227 [Alder-Baerens 2006]
- ATP + H2O + phosphatidylethanolamine/in -> ADP + phosphate + phosphatidylethanolamine/out (the enzyme is specific for ATP and shows no activity with GTP, AMP-PNP, GDP, or ADP); Bos taurus [Coleman 2009]
- ATP + H2O + phosphatidylethanolamine/out -> ADP + phosphate + phosphatidylethanolamine/in; Saccharomyces cerevisiae [Poulsen 2008, Muthusamy 2009]
- ATP + H2O + phosphatidylethanolamine/out -> ADP + phosphate + phosphatidylethanolamine/in (7-nitro-2-1,3-benzoxadiazol-4-yl-fluorescent-labeled substrate, transport from the luminal leaflet of the membrane to the cytosolic leaflet); Saccharomyces cerevisiae [Natarajan 2004]
- ATP + H2O + phosphatidylethanolamine/out -> ADP + phosphate + phosphatidylethanolamine/in (low activity, transport from the outer to the inner leaflet of the plasma membrane); Homo sapiens [Camberg 2005]
- ATP + H2O + phosphatidylethanolamine[side 1] -> ADP + phosphate + phosphatidylethanolamine[side 2]; Leishmania sp., Saccharomyces cerevisiae, Saccharomyces cerevisiae YEF473, Mus musculus [Perandres-Lopez 2018, Roland 2016a, Yamamoto 2017, Yamagami 2015, Roland 2016b, Wang 2018]
- ATP + H2O + phosphatidylserine/in -> ADP + phosphate + phosphatidylserine/out; Rattus norvegicus, Homo sapiens, Saccharomyces cerevisiae, Arabidopsis thaliana, Caenorhabditis elegans, Bos taurus [Krijnen 2010, Sebastian 2012, Baldridge 2012, Takatsu 2014, Vestergaard 2014]
- ATP + H2O + phosphatidylserine/in -> ADP + phosphate + phosphatidylserine/out (ABCB4 is required for ATP-dependent phosphatidylcholine secretion into the bile and to translocate phosphatidylcholine across the plasma membrane, overview); Homo sapiens [Morita 2007]
- ATP + H2O + phosphatidylserine/in -> ADP + phosphate + phosphatidylserine/out (palmitoyl-(NBD-hexanoyl)-PS , selective ATP-dependent transport/flip of phosphatidylserine from the outer to the inner monolayer of the cell membrane and post-Golgi secretory vesicles to maintain lipid asymmetry); Saccharomyces cerevisiae [Alder-Baerens 2006]
- ATP + H2O + phosphatidylserine/in -> ADP + phosphate + phosphatidylserine/out (preferred substrate of Drs2); Saccharomyces cerevisiae [Baldridge 2012]
- ATP + H2O + phosphatidylserine/in -> ADP + phosphate + phosphatidylserine/out (selective ATP-dependent transport of phosphatidylserine from the outer to the inner monolayer of the cell membrane to maintain lipid asymmetry); Mus musculus [Paterson 2006, Soupene 2006]
- ATP + H2O + phosphatidylserine/in -> ADP + phosphate + phosphatidylserine/out (selective ATP-dependent transport of phosphatidylserine from the outer to the inner monolayer of the plasma membrane); Homo sapiens [Smriti 2007, Regev 2007]
- ATP + H2O + phosphatidylserine/in -> ADP + phosphate + phosphatidylserine/out (the enzyme is specific for ATP and shows no activity with GTP, AMP-PNP, GDP, or ADP); Bos taurus [Coleman 2009]
- ATP + H2O + phosphatidylserine/out -> ADP + phosphate + phosphatidylserine/in; Mus musculus, Saccharomyces cerevisiae [Folmer 2009, Poulsen 2008, Muthusamy 2009]
- ATP + H2O + phosphatidylserine/out -> ADP + phosphate + phosphatidylserine/in (7-nitro-2-1,3-benzoxadiazol-4-yl-fluorescent-labeled substrate, transport from the external leaflet of the membrane to the inner leaflet); Homo sapiens [Wolfs 2005]
- ATP + H2O + phosphatidylserine/out -> ADP + phosphate + phosphatidylserine/in (7-nitro-2-1,3-benzoxadiazol-4-yl-fluorescent-labeled substrate, transport from the luminal leaflet of the membrane to the cytosolic leaflet); Saccharomyces cerevisiae [Natarajan 2004]
- ATP + H2O + phosphatidylserine/out -> ADP + phosphate + phosphatidylserine/in (transport from the exoplasmic to the cytosolic leaflet of the plasma membrane, and from the lumenal side of granules to the external side); Bos taurus [Devaux 2006]
- ATP + H2O + phosphatidylserine/out -> ADP + phosphate + phosphatidylserine/in (transport from the outer to the inner leaflet of the plasma membrane); Homo sapiens [Camberg 2005]
- ATP + H2O + phosphatidylserine[side 1] -> ADP + phosphate + phosphatidylserine[side 2]; Saccharomyces cerevisiae, Saccharomyces cerevisiae YEF473, Mus musculus [Yamagami 2015, Wang 2018]
- ATP + H2O + phosphatidylserine[side 1] -> ADP + phosphate + phosphatidylserine[side 2] (very low activity); Saccharomyces cerevisiae [Roland 2016b]
- ATP + H2O + phospholipid/in -> ADP + phosphate + phospholipid/out; Leishmania donovani, Saccharomyces cerevisiae, Saccharomyces cerevisiae CCY 2811 [Perez-Victoria 2006, Furuta 2007, Chen 2006]
- ATP + H2O + phospholipid/in -> ADP + phosphate + phospholipid/out (ATP-dependent transport of phospholipids from outer to the inner monolayer of the cell membrane to maintain lipid asymmetry, the C-terminal and N-terminal NPFXD motifs ar functionally required by Drs2p and Drf1p, respectively, overview); Saccharomyces cerevisiae [Liu 2007]
- ATP + H2O + phospholipid/in -> ADP + phosphate + phospholipid/out (ATP-dependent transport of phospholipids from outer to the inner monolayer of the cell membrane to maintain lipid asymmetry, usage of fluorescent labeled 7-nitrobenz-2-oxa-1,3-diazol-4-yl-labeled, NBD-labeled, phospholipid substrate. ATP hydrolysis is not sufficient for phospholipid flip in the absence of the proton electrochemical gradient across the plasma membrane, the proton electrochemical gradient is required for phospholipid flip across the plasma membrane of yeast); Saccharomyces cerevisiae, Saccharomyces cerevisiae LMY65 [Stevens 2007]
- ATP + H2O + phospholipid/in => ADP + phosphate + phospholipid/out; Saccharomyces cerevisiae, Saccharomyces cerevisiae sec61 [Papadopulos 2007]
- ATP + H2O + rhodamine 123/out -> ADP + phosphate + rhodamine 123/in; Homo sapiens [Barta 2008]
- ATP + H2O + sn-1,2-dilauroylphosphatidyl-D-serine/out -> ADP + phosphate + sn-1,2-dilauroylphosphatidyl-D-serine/in (rapid change of cell morphology from echinocyte to stomatocyte); Homo sapiens [Smriti 2007]
- ATP + H2O + sn-1,2-dilauroylphosphatidyl-L-serine/out -> ADP + phosphate + sn-1,2-dilauroylphosphatidyl-L-serine/in (rapid change of cell morphology from echinocyte to stomatocyte); Homo sapiens [Smriti 2007]
- ATP + H2O + sn-2,3-dilauroylphosphatidyl-L-serine/out -> ADP + phosphate + sn-2,3-dilauroylphosphatidyl-L-serine/in (low activity, slow change of cell morphology from echinocyte to stomatocyte); Homo sapiens [Smriti 2007]
- ATP + H2O + sphingomyelin/out -> ADP + phosphate + sphingomyelin/in; Homo sapiens [Masuda 2008]
- ATP + H2O + sphingomyelin[side 1] -> ADP + phosphate + sphingomyelin[side 2] (low activity); Saccharomyces cerevisiae [Roland 2016b]
- ATP + H2O + tetramethylrosamine/out -> ADP + phosphate + tetramethylrosamine/in; Cricetulus griseus [Eckford 2008]
- ATP + H2O + verapamil/out -> ADP + phosphate + verapamil/in (highest activity); Homo sapiens [Masuda 2008]

References:
[Beleznay 1997] Beleznay, Z.; Zachowski, A.; Devaux, P.F.; Ott, P. Characterization of the correlation between ATP-dependent aminophospholipid translocation and Mg2+-ATPase activity in red blood cell membranes (1997), Eur. J. Biochem., 243, 58-65.
[Daleke 2000] Daleke, D.L.; Lyles, J.V. Identification and purification of aminophospholipid flippases (2000), Biochim. Biophys. Acta, 1486, 108-127.
[Romsicki 2001] Romsicki, Y.; Sharom, F.J. Phospholipid flippase activity of the reconstituted P-glycoprotein multidrug transporter (2001), Biochemistry, 40, 6937-6947.
[Perez-Victoria 2003] Perez-Victoria, F.J.; Gamarro, F.; Ouellette, M.; Castanys, S. Functional cloning of the miltefosine transporter: A novel P-type phospholipid translocase from Leishmania involved in drug resistance (2003), J. Biol. Chem., 278, 49965-49971.
[Noji 2006] Noji, T.; Yamamoto, T.; Saito, K.; Fujimura-Kamada, K.; Kondo, S.; Tanaka, K. Mutational analysis of the Lem3p-Dnf1p putative phospholipid-translocating P-type ATPase reveals novel regulatory roles for Lem3p and a carboxyl-terminal region of Dnf1p independent of the phospholipid-translocating activity of Dnf1p in yeast (2006), Biochem. Biophys. Res. Commun., 344, 323-331.
[Wolfs 2005] Wolfs, J.L.; Comfurius, P.; Rasmussen, J.T.; Keuren, J.F.; Lindhout, T.; Zwaal, R.F.; Bevers, E.M. Activated scramblase and inhibited aminophospholipid translocase cause phosphatidylserine exposure in a distinct platelet fraction (2005), Cell. Mol. Life Sci., 62, 1514-1525.
[Devaux 2006] Devaux, P.F.; Lopez-MOntero, I.; Bryde, S. Proteins involved in lipid translocation in eukaryotic cells (2006), Chem. Phys. Lipids, 141, 119-132.
[Hrafnsdottir 2000] Hrafnsdottir, S.; Menon, A.K. Reconstitution and partial characterization of phospholipid flippase activity from detergent extracts of the Bacillus subtilis cell membrane (2000), J. Bacteriol., 182, 4198-4206.
[Camberg 2005] Camberg, J.L.; Sandkvist, M. Molecular analysis of the Vibrio cholerae type II secretion ATPase EpsE (2005), J. Bacteriol., 187, 249-256.
[Vishwakarma 2005] Vishwakarma, R.A.; Vehring, S.; Mehta, A.; Sinha, A.; Pomorski, T.; Herrmann, A.; Menon, A.K. New fluorescent probes reveal that flippase-mediated flip-flop of phosphatidylinositol across the endoplasmic reticulum membrane does not depend on the stereochemistry of the lipid (2005), Org. Biomol. Chem., 3, 1275-1283.
[Natarajan 2004] Natarajan, P.; Wang, J.; Hua, Z.; Graham, T.R. Drs2p-coupled aminophospholipid translocase activity in yeast Golgi membranes and relationship to in vivo function (2004), Proc. Natl. Acad. Sci. USA, 101, 10614-10619.
[Verhoeven 2006] Verhoeven, A.J.; Hilarius, P.M.; Dekkers, D.W.; Lagerberg, J.W.; de Korte, D. Prolonged storage of red blood cells affects aminophospholipid translocase activity (2006), Vox Sang., 91, 244-251.
[Sahu 2007] Sahu, S.K.; Gummadi, S.N.; Manoj, N.; Aradhyam, G.K. Phospholipid scramblases: an overview (2007), Arch. Biochem. Biophys., 462, 103-114.
[Paterson 2006] Paterson, J.K.; Renkema, K.; Burden, L.; Halleck, M.S.; Schlegel, R.A.; Williamson, P.; Daleke, D.L. Lipid specific activation of the murine P4-ATPase Atp8a1 (ATPase II) (2006), Biochemistry, 45, 5367-5376.
[Smriti 2007] Smriti, T.; Nemergut, E.C.; Daleke, D.L. ATP-dependent transport of phosphatidylserine analogues in human erythrocytes (2007), Biochemistry, 46, 2249-2259.
[Liu 2008a] Liu, J.; Epand, R.F.; Durrant, D.; Grossman, D.; Chi, N.W.; Epand, R.M.; Lee, R.M. Role of phospholipid scramblase 3 in the regulation of tumor necrosis factor-alpha-induced apoptosis (2008), Biochemistry, 47, 4518-4529.
[Soupene 2006] Soupene, E.; Kuypers, F.A. Identification of an erythroid ATP-dependent aminophospholipid transporter (2006), Br. J. Haematol., 133, 436-438.
[Zuellig 2007] Zuellig, S.; Neukomm, L.J.; Jovanovic, M.; Charette, S.J.; Lyssenko, N.N.; Halleck, M.S.; Reutelingsperger, C.P.; Schlegel, R.A.; Hengartner, M.O. Aminophospholipid translocase TAT-1 promotes phosphatidylserine exposure during C. elegans apoptosis (2007), Curr. Biol., 17, 994-999.
[Camberg 2007] Camberg, J.L.; Johnson, T.L.; Patrick, M.; Abendroth, J.; Hol, W.G.; Sandkvist, M. Synergistic stimulation of EpsE ATP hydrolysis by EpsL and acidic phospholipids (2007), EMBO J., 26, 19-27.
[Regev 2007] Regev, R.; Katzir, H.; Yeheskely-Hayon, D.; Eytan, G.D. Modulation of P-glycoprotein-mediated multidrug resistance by acceleration of passive drug permeation across the plasma membrane (2007), FEBS J., 274, 6204-6214.
[Morita 2007] Morita, S.Y.; Kobayashi, A.; Takanezawa, Y.; Kioka, N.; Handa, T.; Arai, H.; Matsuo, M.; Ueda, K. Bile salt-dependent efflux of cellular phospholipids mediated by ATP binding cassette protein B4 (2007), Hepatology, 46, 188-199.
[Perez-Victoria 2006] Perez-Victoria, F.J.; Sanchez-Canete, M.P.; Castanys, S.; Gamarro, F. Phospholipid translocation and miltefosine potency require both L. donovani miltefosine transporter and the new protein LdRos3 in Leishmania parasites (2006), J. Biol. Chem., 281, 23766-23775.
[Papadopulos 2007] Papadopulos, A.; Vehring, S.; Lopez-Montero, I.; Kutschenko, L.; Stoeckl, M.; Devaux, P.F.; Kozlov, M.; Pomorski, T.; Herrmann, A. Flippase activity detected with unlabeled lipids by shape changes of giant unilamellar vesicles (2007), J. Biol. Chem., 282, 15559-15568.
[Stevens 2007] Stevens, H.C.; Nichols, J.W. The proton electrochemical gradient across the plasma membrane of yeast is necessary for phospholipid flip (2007), J. Biol. Chem., 282, 17563-17567.
[Tyurina 2007] Tyurina, Y.Y.; Basova, L.V.; Konduru, N.V.; Tyurin, V.A.; Potapovich, A.I.; Cai, P.; Bayir, H.; Stoyanovsky, D.; Pitt, B.R.; Shvedova, A.A.; Fadeel, B.; Kagan, V.E. Nitrosative stress inhibits the aminophospholipid translocase resulting in phosphatidylserine externalization and macrophage engulfment: implications for the resolution of inflammation (2007), J. Biol. Chem., 282, 8498-8509.
[Leung 2007] Leung, R.; Gwozdz, A.M.; Wang, H.; Bang, K.W.; Packham, M.A.; Freedman, J.; Rand, M.L. Persistence of procoagulant surface expression on activated human platelets: involvement of apoptosis and aminophospholipid translocase activity (2007), J. Thromb. Haemost., 5, 560-570.
[Alder-Baerens 2006] Alder-Baerens, N.; Lisman, Q.; Luong, L.; Pomorski, T.; Holthuis, J.C. Loss of P4 ATPases Drs2p and Dnf3p disrupts aminophospholipid transport and asymmetry in yeast post-Golgi secretory vesicles (2006), Mol. Biol. Cell, 17, 1632-1642.
[Furuta 2007] Furuta, N.; Fujimura-Kamada, K.; Saito, K.; Yamamoto, T.; Tanaka, K. Endocytic recycling in yeast is regulated by putative phospholipid translocases and the Ypt31p/32p-Rcy1p pathway (2007), Mol. Biol. Cell, 18, 295-312.
[Liu 2007] Liu, K.; Hua, Z.; Nepute, J.A.; Graham, T.R. Yeast P4-ATPases Drs2p and Dnf1p are essential cargos of the NPFXD/Sla1p endocytic pathway (2007), Mol. Biol. Cell, 18, 487-500.
[Wyles 2007] Wyles, J.P.; Wu, Z.; Mirski, S.E.; Cole, S.P. Nuclear interactions of topoisomerase II alpha and beta with phospholipid scramblase 1 (2007), Nucleic Acids Res., 35, 4076-4085.
[Chen 2006] Chen, S.; Wang, J.; Muthusamy, B.; Liu, K.; Zare, S.; Andersen, R.J.; Graham, T.R. Roles for the Drs2p-Cdc50p complex in protein transport and phosphatidylserine asymmetry of the yeast plasma membrane (2006), Traffic, 7, 1503-1517.
[Sahu 2008] Sahu, S.K.; Gummadi, S.N. Flippase activity in proteoliposomes reconstituted with Spinacea oleracea endoplasmic reticulum membrane proteins: evidence of biogenic membrane flippase in plants (2008), Biochemistry, 47, 10481-10490.
[Eckford 2008] Eckford, P.D.; Sharom, F.J. Interaction of the P-glycoprotein multidrug efflux pump with cholesterol: effects on ATPase activity, drug binding and transport (2008), Biochemistry, 47, 13686-13698.
[Folmer 2009] Folmer, D.E.; Elferink, R.P.; Paulusma, C.C. P4 ATPases - Lipid flippases and their role in disease (2009), Biochim. Biophys. Acta, 1791, 628-635.
[Riekhof 2009] Riekhof, W.R.; Voelker, D.R. The yeast plasma membrane P4-ATPases are major transporters for lysophospholipids (2009), Biochim. Biophys. Acta, 179, 620-627.
[Poulsen 2008] Poulsen, L.R.; Lopez-Marques, R.L.; Palmgren, M.G. Flippases: still more questions than answers (2008), Cell. Mol. Life Sci., 65, 3119-3125.
[Masuda 2008] Masuda, M.; Nakai, E.; Mizutani, T. Study of oxidized lipids as endogenous substrates of P-gp (ABCB1) (2008), Drug Metab. Lett., 2, 238-244.
[Muthusamy 2009] Muthusamy, B.P.; Raychaudhuri, S.; Natarajan, P.; Abe, F.; Liu, K.; Prinz, W.A.; Graham, T.R. Control of protein and sterol trafficking by antagonistic activities of a P4-ATPase and oxysterol binding protein homologue (2009), Mol. Biol. Cell, 20, 2920-2931.
[Barta 2008] Barta, C.A.; Sachs-Barrable, K.; Feng, F.; Wasan, K.M. Effects of monoglycerides on P-glycoprotein: modulation of the activity and expression in Caco-2 cell monolayers (2008), Mol. Pharm., 5, 863-875.
[Eckford 2010] Eckford, P.D.; Sharom, F.J. The reconstituted Escherichia coli MsbA protein displays lipid flippase activity (2010), Biochem. J., 429, 195-203.
[Coleman 2009] Coleman, J.A.; Kwok, M.C.; Molday, R.S. Localization, purification, and functional reconstitution of the P4-ATPase Atp8a2, a phosphatidylserine flippase in photoreceptor disc membranes (2009), J. Biol. Chem., 284, 32670-32679.
[Krijnen 2010] Krijnen, P.A.; Sipkens, J.A.; Molling, J.W.; Rauwerda, J.A.; Stehouwer, C.D.; Muller, A.; Paulus, W.J.; van Nieuw Amerongen, G.P.; Hack, C.E.; Verhoeven, A.J.; van Hinsbergh, V.W.; Niessen, H.W. Inhibition of Rho-ROCK signaling induces apoptotic and non-apoptotic PS exposure in cardiomyocytes via inhibition of flippase (2010), J. Mol. Cell. Cardiol., 49, 781-790.
[Sebastian 2012] Sebastian, T.T.; Baldridge, R.D.; Xu, P.; Graham, T.R. Phospholipid flippases: Building asymmetric membranes and transport vesicles (2012), Biochim. Biophys. Acta, 1821, 1068-1077.
[Smith 2012] Smith, B.A.; ONeil, E.J.; Lampkins, A.J.; Johnson, J.R.; Lee, J.J.; Cole, E.L.; Smith, B.D. Evaluation of fluorescent phosphatidylserine substrates for the aminophospholipid flippase in mammalian cells (2012), J. Fluoresc., 22, 93-101.
[Baldridge 2012] Baldridge, R.D.; Graham, T.R. Identification of residues defining phospholipid flippase substrate specificity of type IV P-type ATPases (2012), Proc. Natl. Acad. Sci. USA, 109, E290-E298.
[Kim 2011] Kim, J.E.; Han, M.; Hanl, K.S.; Kim, H.K. Vitamin E inhibition on platelet procoagulant activity: involvement of aminophospholipid translocase activity (2011), Thromb. Res., 127, 435-442.
[Kato 2013] Kato, U.; Inadome, H.; Yamamoto, M.; Emoto, K.; Kobayashi, T.; Umeda, M. Role for phospholipid flippase complex of ATP8A1 and CDC50A proteins in cell migration (2013), J. Biol. Chem., 288, 4922-4934.
[Takatsu 2014] Takatsu, H.; Tanaka, G.; Segawa, K.; Suzuki, J.; Nagata, S.; Nakayama, K.; Shin, H.W. Phospholipid flippase activities and substrate specificities of human type IV P-type ATPases localized to the plasma membrane (2014), J. Biol. Chem., 289, 33543-33556.
[Naito 2015] Naito, T.; Takatsu, H.; Miyano, R.; Takada, N.; Nakayama, K.; Shin, H.W. Phospholipid flippase ATP10A translocates phosphatidylcholine and is involved in plasma membrane dynamics (2015), J. Biol. Chem., 290, 15004-15017.
[Vestergaard 2014] Vestergaard, A.L.; Coleman, J.A.; Lemmin, T.; Mikkelsen, S.A.; Molday, L.L.; Vilsen, B.; Molday, R.S.; Dal Peraro, M.; Andersen, J.P. Critical roles of isoleucine-364 and adjacent residues in a hydrophobic gate control of phospholipid transport by the mammalian P4-ATPase ATP8A2 (2014), Proc. Natl. Acad. Sci. USA, 111, E1334-E1343.
[Perandres-Lopez 2018] Perandres-Lopez, R.; Sanchez-Canete, M.P.; Gamarro, F.; Castanys, S. Functional role of highly conserved residues of the N-terminal tail and first transmembrane segment of a P4-ATPase (2018), Biochem. J., 475, 887-899 .
[Roland 2016a] Roland, B.; Graham, T. Decoding P4-ATPase substrate interactions (2016), Crit. Rev. Biochem. Mol. Biol., 51, 513-527 .
[Vestergaard 2015] Vestergaard, A.L.; Mikkelsen, S.A.; Coleman, J.A.; Molday, R.S.; Vilsen, B.; Andersen, J.P. Specific mutations in mammalian P4-ATPase ATP8A2 catalytic subunit entail differential glycosylation of the accessory CDC50A subunit (2015), FEBS Lett., 589, 3908-3914 .
[Yamamoto 2017] Yamamoto, T.; Fujimura-Kamada, K.; Shioji, E.; Suzuki, R.; Tanaka, K. Cfs1p, a novel membrane protein in the PQ-loop family, is involved in phospholipid flippase functions in yeast (2017), G3 (Bethesda), 7, 179-192 .
[Chalat 2017] Chalat, M.; Moleschi, K.; Molday, R.S. C-terminus of the P4-ATPase ATP8A2 functions in protein folding and regulation of phospholipid flippase activity (2017), Mol. Biol. Cell, 28, 452-462 .
[Botella 2016] Botella, C.; Sautron, E.; Boudiere, L.; Michaud, M.; Dubots, E.; Yamaryo-Botte, Y.; Albrieux, C.; Marechal, E.; Block, M.A.; Jouhet, J. ALA10, a phospholipid flippase, controls FAD2/FAD3 desaturation of phosphatidylcholine in the ER and affects chloroplast lipid composition in Arabidopsis thaliana (2016), Plant Physiol., 170, 1300-1314 .
[Yamagami 2015] Yamagami, K.; Yamamoto, T.; Sakai, S.; Mioka, T.; Sano, T.; Igarashi, Y.; Tanaka, K. Inositol depletion restores vesicle transport in yeast phospholipid flippase mutants (2015), PLoS ONE, 10, e0120108 .
[Roland 2016b] Roland, B.P.; Graham, T.R. Directed evolution of a sphingomyelin flippase reveals mechanism of substrate backbone discrimination by a P4-ATPase (2016), Proc. Natl. Acad. Sci. USA, 113, E4460-E4466 .
[Wang 2018] Wang, J.; Molday, L.L.; Hii, T.; Coleman, J.A.; Wen, T.; Andersen, J.P.; Molday, R.S. Proteomic analysis and functional characterization of P4-ATPase phospholipid flippases from murine tissues (2018), Sci. Rep., 8, 10795 .